A microbial biotransformation rule
Aerobic Likelihood: Neutral
EAWAG-BBD Reaction(s):
Not found
Comments:
Based on benzoin aldolase EC 4.1.2.38

Rule bt0237: 2-Hydroxyethanone derivative -> Aldehyde derivative(s).